TGIF2LY (Homo sapiens): relations recorded in Comparative Toxicogenomics Database
Pathway Commons computed the links between genes from records about chemicals. Many just mean that two genes share a chemical or a treatment in the cited papers.

TGIF2LY is affected by CGP 52608 [PMID 28238834]; aflatoxin B1 [PMID 27153756]; benzo[a]pyrene [PMID 27901495]; cadmium atom [PMID 35301059].
TGIF2LY is in a complex with RORA.